Decreased testosterone levels after caponization leads to abdominal fat deposition in chickens
Decreased testosterone levels after caponization leads to abdominal fat deposition in chickens. Xiaoyan Cui, et al. BMC Genomics. 2018;19:344. PMC5944178, Fig. 7

The regulatory network regarding the influence of reduced testosterone levels on lipid deposition in caponized chickens, which is based on significantly enriched KEGG pathwaysThis network is involved in the cellular functions of lipid metabolism (PPAR signaling pathway) and cell junctions.

Automatic matches of the figure's words to Homo sapiens gene names (unchecked): PPARA, RXRG, PPARD, PPARG
